TrpR regulon
Escherichia coli str. K-12 substr. MG1655, RegPrecise 3

Biological process: Tryptophan biosynthesis
Effector: Tryptophan
Regulator family: TrpR
Regulator locus tag: b4393
Regulog: TrpR - Enterobacteriales
Regulator type: Transcription factor
Regulation mode: repressor
Size: 11 genes in 5 operons
Method: comparative genomics reconstruction; positions are relative to the first gene's start codon

Regulated operons:
Operon trpE-trpD-trpC-trpB-trpA
  Site: CGAACTAGTTAACTAGTACG at -183 (score 6.3)
  trpE (b1264): Anthranilate synthase, aminase component (EC 4.1.3.27)
  trpD (b1263): Anthranilate synthase, amidotransferase component (EC 4.1.3.27) / Anthranilate phosphoribosyltransferase (EC 2.4.2.18)
  trpC (b1262): Indole-3-glycerol phosphate synthase (EC 4.1.1.48) / Phosphoribosylanthranilate isomerase (EC 5.3.1.24)
  trpB (b1261): Tryptophan synthase beta chain (EC 4.2.1.20)
  trpA (b1260): Tryptophan synthase alpha chain (EC 4.2.1.20)
Operon trpR
  Site: CGTACTCTTTAGCGAGTACA at -66 (score 5.3)
  trpR (b4393): Trp operon repressor
Operon mtr
  Site: TGTACTCGTGTACTGGTACA at -72 (score 5.9)
  mtr (b3161): Tryptophan-specific transport protein
Operon aroL-yaiA-aroM
  Site: TGTACTAGTTTGATGGTATG at -79 (score 5.6)
  aroL (b0388): Shikimate kinase III (EC 2.7.1.71)
  yaiA (b0389): putative cytoplasmic protein
  aroM (b0390): AroM family protein
Operon aroH
  Site: TGTACTAGAGAACTAGTGCA at -164 (score 5.3)
  aroH (b1704): 2-keto-3-deoxy-D-arabino-heptulosonate-7-phosphate synthase (EC 2.5.1.54)
